Canonical Pathway of ‘Molecular Mechanisms of Cancer’ (IPA, p-value 0.0199)
MUG-Mel2, a novel highly pigmented and well characterized NRAS mutated human melanoma cell line. Beate Rinner, et al. Sci Rep. 2017;7:2098. PMC5437015, F8

Canonical Pathway of ‘Molecular Mechanisms of Cancer’ (IPA, p-value 0.0199). Color red: the darker, the more damaging mutations were found by exon sequencing. Color pink: overlays within dataset of 282 damaging mutations. Color pink double bordered: shows more than one gene within a complex. Genes from the dataset involved in the pathway are: PRKDC, NRAS, TYK2, CREBBP, PIK3C2G, ATR, JAK2, PRKD3, ATM.

Candidate Homo sapiens genes, from OCR of the figure and alias matching: CBL, RS1, NF1, FYN, RHO, MDM2, FOXO1, BAD, BCL2, HIPK2, FANCD2, ATM, BID, MYC, MAX, BRCA1, BAX, CCND1, CYCS, HIF1A, RBL1, LEF1, SUFU, STK36, SRC, FADD, DAXX, NCSTN, CD2
Candidate Mus musculus genes, from OCR of the figure and alias matching: ac, Cbl, Rs1, Nf1, ras, Grr, Fyn, Rho, Mdm2, Foxo1, Bad, Bcl2, Hipk2, Fancd2, Atm, Bid, Myc, Max, Brca1, Bax, Ccnd1, Cycs, Hif1a, Rbl1, Smad4, Lef1, Das, Smad7, Sufu, Stk36, Src, Fadd, Daxx, Br, Ncstn, Wnt1, Fasl, Cd2
